cpt1b (ZFIN:ZDB-GENE-041010-9)
GO-CAM causal activity model. Organism: Danio rerio.

Annotated activities:
- cpt1b acts causally upstream of or within response to (R)-carnitine [expression pattern: PMID 28102299]
- cpt1b acts causally upstream of or within response to bacterium [direct assay: PMID 17055441]